Reaction: CMP-N-acetylneuraminate + GD1a <=> CMP + GT1b
KEGG reaction R06000

[Equation]
CMP-N-acetylneuraminate + GD1a <=> CMP + GT1b

[Enzymes]
- 2.4.99.9 Transferred to (EC 2.4.3.8)

[Comment]
- Same as: R04661
